L-threonine biosynthesis in Streptococcus pneumoniae (strain 70585)

Class: Amino-acid biosynthesis

Sub-pathway: L-threonine from L-aspartate
Step 4 of 5: Homoserine kinase, gene thrB (SP70585_1399), UniProt C1C7W1, EC 2.7.1.39
  L-homoserine + ATP = O-phospho-L-homoserine + ADP + H(+) [RHEA:13985]
  Location: Cytoplasm
  Function: Catalyzes the ATP-dependent phosphorylation of L-homoserine to L-homoserine phosphate.
  Evidence for the pathway: by sequence model
